RNF19B
Type: protein
Organism: Homo sapiens
Identifier: Q6ZMZ0
Protein name: E3 ubiquitin-protein ligase RNF19B

Curated causal relations that act on it:
1. UBE2E2 (Ubiquitin-conjugating enzyme E2 E2) up-regulates the activity of RNF19B by binding.
  Evidence (PMID 16709802; Homo sapiens, natural killer cell): We demonstrated that both UbcH7 and UbcH8 bind to full-length NKLAM. We demonstrated decreased protein expression and enhanced ubiquitination of URKL-1 in the presence of NKLAM. These data indicate that NKLAM is a RING finger protein that binds Ubcs and
2. UBE2L3 (Ubiquitin-conjugating enzyme E2 L3) up-regulates the activity of RNF19B by binding.
  Evidence (PMID 16709802; Homo sapiens, natural killer cell): We demonstrated that both UbcH7 and UbcH8 bind to full-length NKLAM. We demonstrated decreased protein expression and enhanced ubiquitination of URKL-1 in the presence of NKLAM. These data indicate that NKLAM is a RING finger protein that binds Ubcs and
3. Ub:E2 (complex: E2 conjugating enzyme, Ubiquitin) up-regulates the activity of RNF19B by ubiquitination.
  Evidence (PMID 34199813; Homo sapiens): The ubiquitination process is mediated sequentially by three classes of enzymes consisting of a Ub-activating enzyme E1, a Ub-conjugating enzyme E2, and a Ub ligase E3. Ub is first activated by E1 in an adenosine 5′-triphosphate (ATP)-dependent manner t